Glycolysis / Gluconeogenesis in Streptococcus pneumoniae R6
Subsystem of Dias2019 - GSM model of S. pneumoniae R6 (BioModels BIOMD0000001090), a genome-scale metabolic model of Streptococcus pneumoniae R6. It holds 22 reactions and 26 genes.

reaction | equation | compartment | EC | gene rule | PMID
R01602_C3_cytop: alpha-D-Glucose<=>beta-D-Glucose | alpha-D-Glucose <=> beta-D-Glucose | cytoplasmic | 5.1.3.3 | galM [spr0065] | -
R01600_C3_cytop: ATP+beta-D-Glucose=>ADP+beta-D-Glucose6-phosphate | ATP + beta-D-Glucose => beta-D-Glucose 6-phosphate + ADP | cytoplasmic | 2.7.1.1, 2.7.1.2 | glcK [spr0584] | -
R03321_C3_cytop: beta-D-Glucose6-phosphate<=>beta-D-Fructose6-phosphate | beta-D-Glucose 6-phosphate <=> beta-D-Fructose 6-phosphate | cytoplasmic | 5.3.1.9 | pgi [spr1882] | -
R04779_C3_cytop: ATP+beta-D-Fructose6-phosphate=>ADP+beta-D-Fructose1,6-bisphosphate | beta-D-Fructose 6-phosphate + ATP => ADP + beta-D-Fructose 1,6-bisphosphate | cytoplasmic | 2.7.1.11 | pfkA [spr0796] or fruB [spr0779] or lacC [spr1074] | -
R01070_C3_cytop: beta-D-Fructose1,6-bisphosphate<=>Glyceronephosphate+D-Glyceraldehyde3-phosphate | beta-D-Fructose 1,6-bisphosphate <=> D-Glyceraldehyde 3-phosphate + Glycerone phosphate | cytoplasmic | 4.1.2.13 | fba [spr0530] | -
R01015_C3_cytop: D-Glyceraldehyde3-phosphate<=>Glyceronephosphate | D-Glyceraldehyde 3-phosphate <=> Glycerone phosphate | cytoplasmic | 5.3.1.1 | tpiA [spr1432] | -
R01061_C3_cytop: D-Glyceraldehyde3-phosphate+Orthophosphate+NAD+=>3-Phospho-D-glyceroylphosphate+NADH+H+ | D-Glyceraldehyde 3-phosphate + Orthophosphate + NAD+ => NADH + H+ + 3-Phospho-D-glyceroyl phosphate | cytoplasmic | 1.2.1.12, 1.2.1.59 | gapA [spr1825] | -
R01512_C3_cytop: ADP+3-Phospho-D-glyceroylphosphate<=>ATP+3-Phospho-D-glycerate | 3-Phospho-D-glyceroyl phosphate + ADP <=> ATP + 3-Phospho-D-glycerate | cytoplasmic | 2.7.2.3 | pgk [spr0441] | -
R01518_C3_cytop: 2-Phospho-D-glycerate<=>3-Phospho-D-glycerate | 2-Phospho-D-glycerate <=> 3-Phospho-D-glycerate | cytoplasmic | 5.4.2.1 | gpmB [spr0219] or gpmB [spr0887] or gpmA [spr1499] | -
R01058_C3_cytop: D-Glyceraldehyde3-phosphate+NADP++H2O=>3-Phospho-D-glycerate+NADPH+H+ | H2O + D-Glyceraldehyde 3-phosphate + NADP+ => H+ + 3-Phospho-D-glycerate + NADPH | cytoplasmic | 1.2.1.9 | gapN [spr1028] | -
R02740_C3_cytop: alpha-D-Glucose6-phosphate<=>beta-D-Fructose6-phosphate | alpha-D-Glucose 6-phosphate <=> beta-D-Fructose 6-phosphate | cytoplasmic | 5.3.1.9 | pgi [spr1882] | -
R02739_C3_cytop: alpha-D-Glucose6-phosphate<=>beta-D-Glucose6-phosphate | alpha-D-Glucose 6-phosphate <=> beta-D-Glucose 6-phosphate | cytoplasmic | 5.1.3.15, 5.3.1.9 | pgi [spr1882] | -
R02569_C3_cytop: Acetyl-CoA+EnzymeN6-(dihydrolipoyl)lysine<=>CoA+[Dihydrolipoyllysine-residueacetyltransferase]S-acetyldihydrolipoyllysine | Enzyme N6-(dihydrolipoyl)lysine + Acetyl-CoA <=> CoA + [Dihydrolipoyllysine-residue acetyltransferase] S-acetyldihydrolipoyllysine | cytoplasmic | 2.3.1.12 | acoC [spr1049] | -
R01786_C3_cytop: ATP+alpha-D-Glucose=>ADP+alpha-D-Glucose6-phosphate | alpha-D-Glucose + ATP => alpha-D-Glucose 6-phosphate + ADP | cytoplasmic | 2.7.1.1, 2.7.1.2 | glcK [spr0584] | -
R00959_C3_cytop: D-Glucose1-phosphate<=>alpha-D-Glucose6-phosphate | D-Glucose 1-phosphate <=> alpha-D-Glucose 6-phosphate | cytoplasmic | 5.4.2.2 | pgm [spr1351] | -
R00658_C3_cytop: 2-Phospho-D-glycerate<=>Phosphoenolpyruvate+H2O | 2-Phospho-D-glycerate <=> H2O + Phosphoenolpyruvate | cytoplasmic | 4.2.1.11 | eno [spr1036] | -
R00200_C3_cytop: ADP+Phosphoenolpyruvate=>ATP+Pyruvate | Phosphoenolpyruvate + ADP => Pyruvate + ATP | cytoplasmic | 2.7.1.40 | pykF [spr0797] | -
R00014_C3_cytop: Pyruvate+Thiamindiphosphate=>2-(alpha-Hydroxyethyl)thiaminediphosphate+CO2 | Thiamin diphosphate + Pyruvate => 2-(alpha-Hydroxyethyl)thiamine diphosphate + CO2 | cytoplasmic | 1.2.4.1, 2.2.1.6, 4.1.1.1 | ilvH [spr0402] or ilvB [spr0401] | -
R03270_C3_cytop: 2-(alpha-Hydroxyethyl)thiaminediphosphate+EnzymeN6-(lipoyl)lysine=>[Dihydrolipoyllysine-residueacetyltransferase]S-acetyldihydrolipoyllysine+Thiamindiphosphate | 2-(alpha-Hydroxyethyl)thiamine diphosphate + Enzyme N6-(lipoyl)lysine => Thiamin diphosphate + [Dihydrolipoyllysine-residue acetyltransferase] S-acetyldihydrolipoyllysine | cytoplasmic | 1.2.4.1 | - | -
R00703_C3_cytop: Pyruvate+NADH+H+=>(S)-Lactate+NAD+ | NADH + H+ + Pyruvate => (S)-Lactate + NAD+ | cytoplasmic | 1.1.1.27 | ldh [spr1100] | -
R07618_C3_cytop: EnzymeN6-(dihydrolipoyl)lysine+NAD+<=>EnzymeN6-(lipoyl)lysine+NADH+H+ | Enzyme N6-(dihydrolipoyl)lysine + NAD+ <=> NADH + H+ + Enzyme N6-(lipoyl)lysine | cytoplasmic | 1.8.1.4 | acoL [spr1048] | -
R00754_C3_cytop: Ethanol+NAD+<=>Acetaldehyde+NADH+H+ | Ethanol + NAD+ <=> NADH + H+ + Acetaldehyde | cytoplasmic | 1.1.1.1, 1.1.1.71 | adh [spr1866] or adh2 [spr1963] or adhP [spr0262] or adhE [spr1837] or adhB [spr1670] | -